Retinoic acid receptor gamma (gene RARG, UniProt P13631, HMDBP01906, locus 12q13); also called Nuclear receptor subfamily 1 group B member 3, RAR-gamma

Organism: Homo sapiens
Type: enzyme
Location: Nucleus
General function: Involved in sequence-specific DNA binding transcription factor activity
Specific function: This is a receptor for retinoic acid. This metabolite has profound effects on vertebrate development. Retinoic acid is a morphogen and is a powerful teratogen. This receptor controls cell function by directly regulating gene expression
Domains: Hormone_recep (PF00104), zf-C4 (PF00105)

Associated metabolites
all-trans-Retinoic acid; Adapalene (PMID 17139284, 17016423, 10592235); Acitretin (PMID 17139284, 17016423, 10592235); Tazarotene (PMID 17139284, 17016423, 10592235, 18034539, 11752352)

Gene Ontology
Component: nucleus; intracellular membrane-bounded organelle; membrane-bounded organelle; organelle
Function: signal transducer activity; nucleic acid binding; dna binding; receptor activity; retinoic acid receptor activity; sequence-specific dna binding; ligand-dependent nuclear receptor activity; steroid hormone receptor activity; sequence-specific dna binding transcription factor activity; ion binding; molecular transducer activity; zinc ion binding; transition metal ion binding; binding; metal ion binding; cation binding
Process: regulation of transcription, dna-dependent; regulation of transcription; regulation of gene expression; regulation of macromolecule metabolic process; regulation of metabolic process; regulation of biological process; biological regulation

References
PMID 14702039, PMID 15489334, PMID 16959974, PMID 2546152, PMID 2172793, PMID 1849262, PMID 2157210, PMID 1320193, PMID 7501014, PMID 9501913